NRG/Erb signaling in the control of peripheral myelination and axonal growth
Regulating Axonal Responses to Injury: The Intersection between Signaling Pathways Involved in Axon Myelination and The Inhibition of Axon Regeneration. Sudheendra N. R. Rao, et al. Front Mol Neurosci. 2016;9:33. PMC4896923, F2

NRG/Erb signaling in the control of peripheral myelination and axonal growth. BACE1 processed axonal NRG1-type III interacts with ErbB receptors (A), and promotes cell survival, proliferation and myelination by activating various signaling pathways, including mTOR via PI3K/Akt (B) and ERK1/2 via Ras/Raf (C). However, NRG1 type III cleavage by ADAM17 conveys inhibitory signals to the myelination program (D). In Schwann cells (SCs), axonal NRG type III (transmembrane) represses NRG type I (soluble) isoform expression via ERK1/2(E). Rapid axonal NRG1 release can be spatially regulated by neurotrophic factors [e.g., Nerve growth factor (NGF), brain-derived neurotrophic factor (BDNF), and glia cell-derived neurotrophic factor (GDNF)], that are released by SCs, and act via TrkA, TrkB or GFRα1/RET receptors, respectively, on axonal surfaces (F). Neurotrophins induce the coordinated efforts of PKCδ and cell surface proteases such as BACE1 and ADAM, which cleave a precursor form of axonal NRG1 to release its active soluble form (G). In addition, neurotrophins also activate the Shc/PI3K/Akt survival pathway and Shc/Ras/ERK1/2 differentiation pathways. Activation of ERK by neurotrophins can inhibit PDE4 (phosphodiesterase) activity, which leads to the antagonism of cyclic AMP hydrolysis (H). Elevating intracellular cyclic AMP is critical to overcoming axon growth inhibition by myelin-associated molecules, such as myelin-associated glycoprotein (MAG), which is present in non-compact myelin. NRG1/ErbB signaling is further regulated by the adaptor protein Erbin and ErbB2 spatial localization determinant protein, LINGO-1, a component of the MAI-Nogo receptor-signaling complex (I). Cyclic AMP can sustain NRG1 type I-mediated transient Akt phosphorylation via PKA dependent phosphorylation of the ErbB receptor, a mechanism that involves Rap1b-PP2A signaling (J). NRG1/ErbB signaling is dispensable for the myelination program in the CNS, and a detailed understanding of the NRG1/ErbB interaction network following the CNS injury is lacking.

Text mining of the figure suggests these Homo sapiens genes: RAPGEF2, MTOR, GRB2, ERBB4, ERBB2, GDNF, BDNF, ERBIN, LINGO1, RET
